Pathway figure: Metabolic maps of Sulfurovum species from Kebrit Deep BSI
Paper: Metabolic redundancy and specialisation of novel sulfide-oxidizing Sulfurimonas and Sulfurovum along the brine-seawater interface of the Kebrit Deep. Rayyan Alamoudi, et al. Environ Microbiome. 2025;20(NA). PMC11800652, F5
Automatic matches of the figure's words to Homo sapiens gene names (unchecked): POR, RTCA, NOS1

Caption: Metabolic maps of Sulfurovum species from Kebrit Deep BSI. Overview of the metabolism inferred from the genome of Candidatus Sulfurovum kebritense sp. nov. (Kbt_02, upper cell) and Candidatus Sulfurovum profundilacunae sp. nov. (Kbt_03, lower cell). The models showcase the presence of genes involved in carbon, sulfur, nitrogen, and iron regulation pathways, hydrogenases, cytochromes, oxygen detoxification mechanisms, and transport or biosynthesis of compatible solutes. Abbreviations of genes are stated in the main text. Created with BioRender.com
